MNXR197668: RXN-8006.c

Reaction: UDP (MNXM1102128) + Cyanin (MNXM1371152) + H(+) (MNXM1) = UDP-alpha-D-glucose (MNXM1364019) + Cyanidin 5-O-glucoside (MNXM1370294)
Mass and charge balanced.
Compounds:
- UDP (MNXM1102128; chebi:58223), C9H11N2O12P2, charge -3, SMILES O=C1C=CN([C@@H]2O[C@H](COP(=O)([O-])OP(=O)([O-])[O-])[C@@H](O)[C@H]2O)C(=O)N1
- Cyanin (MNXM1371152; seedM:cpd05546), C27H30O16, charge 0, SMILES O=C1C=C2OC(C3=CC=C(O)C(O)=C3)=C(O[C@@H]3O[C@H](CO)[C@@H](O)[C@H](O)[C@H]3O)C=C2C(O[C@@H]2O[C@H](CO)[C@@H](O)[C@H](O)[C@H]2O)=C1
- H(+) (MNXM1; mnx:PROTON), H, charge 1, SMILES [H+]
- UDP-alpha-D-glucose (MNXM1364019; chebi:58885), C15H22N2O17P2, charge -2, SMILES O=C1C=CN([C@@H]2O[C@H](COP(=O)([O-])OP(=O)([O-])O[C@H]3O[C@H](CO)[C@@H](O)[C@H](O)[C@H]3O)[C@@H](O)[C@H]2O)C(=O)N1
- Cyanidin 5-O-glucoside (MNXM1370294; seedM:cpd15014), C21H20O11, charge 0, SMILES O=C1C=C2OC(C3=CC=C(O)C(O)=C3)=C(O)C=C2C(O[C@@H]2O[C@H](CO)[C@@H](O)[C@H](O)[C@H]2O)=C1
EC numbers: 2.4.1.-

The same reaction in each source database:
- ModelSEED rxn24558 (RXN-8006.c): cyanidin 5-O-beta-D-glucoside + UDP-GLUCOSE = UDP + cyanidin-3,5-diglucoside
- ModelSEED rxn37343 (RXN-8006.c.metaexp.CPD-12575): UDP-glucose + cyanidin 5-O-beta-D-glucoside = UDP + cyanidin-3,5-diglucoside
